The Wnt/Beta-catenin signaling pathway
The molecular mechanisms underlying retinal ganglion cell apoptosis and optic nerve regeneration in glaucoma (Review). Xiaotong Wang, et al. Int J Mol Med. 2025 Apr;55(4). PMC11878485, F4

Regulation of the Wnt/β-catenin signaling pathway. LRP5/6, low-density lipoprotein receptor-related protein 5/6; frizzled, frizzled receptor; axin, axis inhibition protein; Dvl, dishevelled protein; CK1, casein kinase 1; GSK-3, glycogen synthase kinase 3; βTrCP, beta-transducin repeat-containing protein; TCF, T cell factor; LEF, lymphocyte enhancer-binding factor; APC, adenomatous polyposis coli protein; c-Myc, cellular myelocytomatosis virus oncogene homolog; c-Jun, proto-oncogene c-Jun

Possible Homo sapiens genes, matched automatically to the figure's text: CTNNB1, LRP5, LRP6, APC, CCND1
